Pathway figure: Flavonoid biosynthetic pathway
Paper: Inside and Beyond Color: Comparative Overview of Functional Quality of Tomato and Watermelon Fruits. Riadh Ilahy, et al. Front Plant Sci. 2019;10:769. PMC6585571, FIGURE 5

Caption: Flavonoid biosynthetic pathway. C4H, cinnamate 4 hydroxylase; CHI, chalcone isomerase; F3H, flavanone 3-hydroxylase; F3′H, flavanone 3′-hydroxylase; FLS, flavonol synthase; PAL, phenylalanine ammonia lyase.
